MNXR187534: reaction in the MetaNetX namespace

Reaction: 2-hydroxyspirilloxanthin (MNXM147729) + 2 Oxidized-ferredoxins (MNXM588581) + H2O (WATER) = 2 H(+) (MNXM1) + spirilloxanthin (MNXM5931) + 2 Reduced-ferredoxins (MNXM681091) + O2 (MNXM735438)
Mass and charge balanced.
Compounds:
- 2-hydroxyspirilloxanthin (MNXM147729; chebi:91227), C42H60O3, charge 0, SMILES COC(C)(C)C/C=C/C(C)=C/C=C/C(C)=C/C=C/C(C)=C/C=C/C=C(C)/C=C/C=C(C)/C=C/C=C(C)/C=C/C(O)C(C)(C)OC
- Oxidized-ferredoxins (MNXM588581; seedM:cpd27757), Fe2S2*8, charge 6, SMILES [*][*][Fe+3]1([*][*])S[Fe+3]([*][*])([*][*])S1
- H2O (WATER; mnx:WATER), H2O, charge 0, SMILES [H]O[H]
- H(+) (MNXM1; mnx:PROTON), H, charge 1, SMILES [H+]
- spirilloxanthin (MNXM5931; chebi:35328), C42H60O2, charge 0, SMILES COC(C)(C)C/C=C/C(C)=C/C=C/C(C)=C/C=C/C(C)=C/C=C/C=C(C)/C=C/C=C(C)/C=C/C=C(C)/C=C/CC(C)(C)OC
- Reduced-ferredoxins (MNXM681091; seedM:cpd28082), Fe2S2*8, charge 5, SMILES [*][*][Fe+2]1([*][*])S[Fe+3]([*][*])([*][*])S1
- O2 (MNXM735438; chebi:15379), O2, charge 0, SMILES O=O

The same reaction in each source database:
- ModelSEED rxn47595: O2 + 2 H+ + Spirilloxanthin + 2 Reduced-ferredoxins = H2O + 2 Oxidized-ferredoxins + 2-hydroxyspirilloxanthin
